EC 2.7.3.10: agmatine kinase (BRENDA)
Reaction: ATP + agmatine = ADP + N4-phosphoagmatine
Class: Transferases > Transferring phosphorus-containing groups > Phosphotransferases with a nitrogenous group as acceptor
Synonyms: kinase, agmatine (phosphorylating), kinase, phosphagen (phosphorylating), phosphagen phosphokinase
KEGG pathways: Arginine and proline metabolism

Piccinni, E.; Coppellotti, O. Phosphagens in protozoa - II. Presence of phosphagen kinase in Ochromonas danica (1979), Comp. Biochem. Physiol. B, 62, 287-289.
Organisms: Ochromonas danica
Substrates and products: ATP + agmatine -> ADP + N4-phosphoagmatine; ATP + L-Arg -> ADP + N5-phosphoarginine (18% of the activity with agamatine)
Metals and ions: Ca2+ (no activity without divalent cation, Ca2+ is more effective than Mg2+); Mg2+ (no activity without divalent cation, less effective than Ca2+)
Molecular weight: 80000 Da (gel filtration)
pH optimum: 7.5 (2 optima in the reaction with agmatine in presence of Ca2+: pH 7.5 and pH 9.0. Reaction with L-Arg occurs only at pH 7.5-8.0, activity at pH 7.5 is higher than at pH 8.0); 9 (2 optima in the reaction with agmatine in presence of Ca2+: pH 7.5 and pH 9.0)
pH range: 7.5-8 (reaction with L-Arg occurs only at pH 7.5-8.0, no activity at pH 7.0 and 8.6)